PS1-E-cadherin-catenin complex, brain
Mus musculus, CORUM

PS1 concentrates at intercellular contacts in epithelial tissue; in brain it forms complexes with both E- and N-cadherin and concentrates at synaptic adhesions.

Functions: calcium ion binding; single organismal cell-cell adhesion; cell-cell junction organization; cell-cell junction assembly; cell-cell junction
Cell line: brain
Purification: anti bait coimmunoprecipitation
Reference: PMID 10635315

Subunits (4):
- Cdh1 (cadherin 1): Cadherin-1 
- Cdh2 (cadherin 2): Cadherin-2
- Ctnnb1 (catenin beta 1): Catenin beta-1
- Psen1 (presenilin 1): Presenilin-1
